Caption: Schematic model showing the changes of a metabolic pathway in the critical period of epicotyl dormancy release of P. cyrtonema seeds. The red box and blue box indicate upregulated and downregulated genes in this pathway, respectively.
Paper: Transcriptomics and metabolomics changes triggered by exogenous 6-benzylaminopurine in relieving epicotyl dormancy of Polygonatum cyrtonema Hua seeds. Wenwu Zhang, et al. Front Plant Sci. 2022;13:961899. PMC9358440, F7
Pathway figure: Transcriptomics and metabolomics changes triggered by exogenous 6-benzylaminopurine in relieving epicotyl dormancy of Polygonatum cyrtonema Hua seeds
